Reaction: L-Glutamine + 2-Oxoglutaramate <-> L-Glutamine + 2-Oxoglutaramate (SABIO-RK)

Rattus norvegicus: glutamine---pyruvate transaminase (EC 2.6.1.15).
  - 2-Oxoglutaramate + L-Glutamine => 2-Oxoglutaramate + L-Glutamine; rate law Michaelis-Menten; pH 8.4, 37 °C; Vmax 0.0004167 ± 8.333e-05 mol s^-1 g^-1, Km(2-Oxoglutaramate) 0.05 M, concentration(L-Glutamine) 0.02 M, concentration(2-Oxoglutaramate) 0 to 0.02 M
  - L-Glutamine + 2-Oxoglutaramate => L-Glutamine + 2-Oxoglutaramate; rate law Michaelis-Menten; pH 8.4, 37 °C; concentration(L-Glutamine) 0 to 0.02 M, concentration(2-Oxoglutaramate) 0.08 M, Vmax 0.0005 mol s^-1 g^-1, Km(L-Glutamine) 0.002 M